Reaction: a negatively supercoiled DNA (MNXM12437) = a relaxed DNA (MNXM12878)
Not balanced or not checked.

The same reaction in each source database:
- MetaCyc: a negatively supercoiled DNA => a relaxed DNA
- ModelSEED: Negatively-super-coiled-DNAs = Relaxed-DNAs

Names: relaxing enzyme; 5.99.1.2-RXN.c; DNA topoisomerase; deoxyribonucleate topoisomerase; nicking-closing enzyme; omega-protein; swivelase; topoisomerase; type I DNA topoisomerase; untwisting enzyme
EC numbers: 5.6.2.1 (DNA topoisomerase); 5.6.2.a; 5.99.1.2 (Transferred entry: 5.6.2.1)
Source identifiers: MetaCyc 5.99.1.2-RXN, ModelSEED rxn18990
MetaNetX MNXR115631
